Uridine 2'-phosphate (cpd01939) in ModelSEED biochemistry

formula C9H11N2O9P, charge -2, mass 323.0; SMILES O=c1ccn([C@@H]2O[C@H](CO)[C@@H](O)[C@H]2OP(=O)([O-])[O-])c(=O)[nH]1; InChIKey HQIDPEYTETUCNF-XVFCMESISA-L

Synonyms: 2'-O-phosphonatouridine; 2'-UMP; 2'-uridylic acid; uridine 2'-monophosphate

KEGG C03031; MetaCyc CPD-3723; ChEBI 77802

Formed in:
- H+ [outside] + Uridine 2'-phosphate [outside] <=> H+ [inside] + Uridine 2'-phosphate [inside] (rxn11403)
- H2O + 2',3'-Cyclic UMP => H+ + Uridine 2'-phosphate (rxn17868, EC 3.1.4.37)
Consumed in:
- H2O + Uridine 2'-phosphate => Phosphate + Uridine (rxn43168)